Caption: Apoptosis mechanism in Alzheimer’s disease. Extracellular Aβ proteins and inflammatory cytokines (eg, TNF-α, IL-1β) can cause neuronal apoptosis through membrane receptors. The interruption of intracellular homeostasis induces apoptosis via intrinsic pathway as evidenced by oxidative stress and the hyperphosphorylated aggregates of microtubule-associated protein Tau in neurofibrillary tangles. The release of cytochrome c leads to apoptosome formation, which results in caspase activation and subsequent apoptosis. Pro-survival Bcl-2 proteins block the mitochondrial pathway of apoptosis. Endoplasmic reticulum (ER) stress induces apoptosis by initiating calcium-signaling and caspase activation. Inhibitors of apoptosis proteins (IAPs) regulate apoptosis by binding and inhibiting caspases. Mitochondrial Smac/Diablo and Omi/HtrA2 can bind to IAPs to facilitate caspase activation and apoptosis.
Paper: Functional Mechanism of Bone Marrow-Derived Mesenchymal Stem Cells in the Treatment of Animal Models with Alzheimer’s Disease: Inhibition of Neuroinflammation. Chuan Qin, et al. J Inflamm Res. 2021;14:4761-4775. PMC8456430, F1
Pathway figure: Functional Mechanism of Bone Marrow-Derived Mesenchymal Stem Cells in the Treatment of Animal Models with Alzheimer’s Disease: Inhibition of Neuroinflammation
